Pathway figure: Biogenesis of inner membrane protein in bacteria
Paper: The Shape of Things to Come: α‑Helical
Membrane Protein Folding on the Ribosome. Edward Lambden, et al. Chem Rev. 2026 May 18;126(12). PMC13307174, F3

Caption: Biogenesis of inner membrane protein in bacteria. RNCs are targeted to the bacterial inner membrane by the signal recognition pathway (SRP and FtsY receptor). RNCs dock at SecYEG to facilitate the insertion of TMs into the bilayer. YidC insertase can assist the translocon or function independently via the SRP pathway or YidC pathway, respectively. SecDF-YajC can assist the translocon with membrane protein insertion or secretion
